Reaction: Prostaglandin E2 + Prostaglandin E2 receptor <-> Receptor-ligand complex (SABIO-RK)

Homo sapiens: enzyme, PTGER4 (P35408). Source: Discovery and preliminary evaluation of 5-(4-phenylbenzyl)oxazole-4-carboxamides as prostacyclin receptor antagonists (PMID 17239589).
  - Prostaglandin E2 + Prostaglandin E2 receptor => Receptor-ligand complex; tissue platelet; inhibited by (2S)-2-[[5-[[4-(3-Acetamidophenyl)phenyl]methyl]-1,3-oxazole-4-carbonyl]amino]-3-phenylpropanoic acid
Homo sapiens: enzyme, PTGER2 (P43116). Source: Discovery and preliminary evaluation of 5-(4-phenylbenzyl)oxazole-4-carboxamides as prostacyclin receptor antagonists (PMID 17239589).
  - Prostaglandin E2 receptor + Prostaglandin E2 => Receptor-ligand complex; tissue platelet; inhibited by (2S)-2-[[5-[[4-(3-Acetamidophenyl)phenyl]methyl]-1,3-oxazole-4-carbonyl]amino]-3-phenylpropanoic acid